MIBiG BGC0000489: enterocin AS-48

Organism: Enterococcus faecalis (NCBI taxon 1351)
Biosynthetic class: ribosomal, unmodified
Locus: Y12234.1
Annotation: completeness unknown, quality questionable.

Compounds
enterocin AS-48

Genes, in cluster order
as-48 (CAA72917.1; 105 aa, + strand): AS-48 protein. predicted role: biosynthetic; domains Bacteriocin_IId
as-48B (CAA72918.1; 563 aa, + strand): AS-48B protein
as-48C (CAA72919.1; 178 aa, + strand): AS-48C protein
as-48C1 (CAA72920.1; 164 aa, + strand): AS-48C1 protein
as-48D (CAA72921.1; 219 aa, + strand): AS-48D protein. predicted role: transport
as-48D1 (CAA72922.1; 56 aa, + strand): AS-48D1 protein
CAA72923.1 (169 aa, + strand): hypothetical protein
CAA72924.1 (407 aa, + strand): hypothetical protein. predicted role: transport

References: PMID 9484890